A human disease entry

## Genes
  WNT7A (Wnt family member 7A)

This disease is Santos syndrome.
KEGG disease H02905
Category: Congenital malformation

Santos syndrome is a novel syndrome characterized by fibular agenesis/hypoplasia, clubfeet with severe oligodactyly, and ungual hypoplasia/anonychia. It has been reported that mutations in WNT7A cause this syndrome. The WNT7A protein induces the local expression of LMX-1B, which is responsible for the development of dorsal structures. WNT7A also plays a role in the maintenance of SHH expression in zone of polarizing activity.

## Classification
  Human diseases in ICD-11 classification > 20 Developmental anomalies > Multiple developmental anomalies or syndromes > LD2F  Syndromes with multiple structural anomalies, without predominant body system involvement

## Cross-references
  ICD-11: LD2F.Y
  MeSH: C567819
  OMIM: 613005

## References
  Alves LU et al. Santos syndrome is caused by mutation in the WNT7A gene. J Hum Genet 62:1073-1078 (2017) doi:10.1038/jhg.2017.86
  Santos SC et al. A previously undescribed syndrome combining fibular agenesis/hypoplasia, oligodactylous clubfeet, anonychia/ungual hypoplasia, and other defects. Am J Med Genet A 146A:3126-31 (2008) doi:10.1002/ajmg.a.32580
